Ube2g2 (MGI:MGI:1343188)
GO-CAM causal activity model. Organism: Mus musculus.

Annotated activities:
- Ube2g2 acts causally upstream of or within protein catabolic process [sequence orthology: GO_REF:0000008]
- Ube2g2 acts causally upstream of or within ERAD pathway [direct assay: PMID 11278356]
- Ube2g2 has ubiquitin conjugating enzyme activity [direct assay: PMID 19103148]
Other statements:
- Ube2g2 (located in cytosol) [direct assay: PMID 11278356]
- Ube2g2 (located in endoplasmic reticulum) [direct assay: PMID 11278356]